SynGO synapse annotation of Rtn3
GO-CAM causal activity model. Organism: Rattus norvegicus.
Rationale: Fig. 4 B-D shows in rat cultured cortical neurons RTN3 is colocalized with Synaptophysin at DIV 11. Figure 1 demonstrates the specificity of the anti-RTN3 antibody using Western Blot. Two bands around 30 kDa were detected in the mouse brain with anti-RTN3 serum (PMID:11990451). Bands of 25kDa and 27kDa were detected in the rat retina (lane 1) and olfactory bulb (lane 3). Both of these bands were competed for more than 99% by N14 peptide (Lane 2 & 4).. Experimental description: Adult Sprague-Dawley rats were used in the study
Gene products: Rtn3

Annotated activities:
1. activity of Rtn3 [cell-based assay, confocal microscopy, immunodetection assay: PMID 14746891]
   occurs in: presynapse (part of glutamatergic synapse (part of cerebral cortex)) [PMID 14746891]